Nerolidol (cpd06597) in ModelSEED biochemistry

formula C15H26O, charge 0, mass 222.0; SMILES C=CC(C)(O)CC/C=C(\C)CCC=C(C)C; InChIKey FQTLCLSUCSAZDY-ATGUSINASA-N

Synonyms: (3S)-(E)-nerolidol; (3S,6E)-nerolidol; (3S,6E)-3,7,11-trimethyldodeca-1,6,10-trien-3-ol; (3S,6E)-Nerolidol; (S-(E))-3,7,11-trimethyldodeca-1,6,10-trien-3-ol

KEGG C09704; MetaCyc CPD-12568; ChEBI 59958

Formed in:
- H2O + Farnesyldiphosphate => PPi + Nerolidol (rxn11885, EC 4.2.3.48)
Consumed in:
- NADPH + O2 + H+ + Nerolidol => 2 H2O + NADP + (3E)-4,8-dimethyl-1,3,7-nonatriene + 1-buten-3-one (rxn22225, EC 1.14.13.-)
- NADP + Nerolidol <=> NADPH + H+ + 2-trans,6-trans-Farnesal (rxn35722, EC 1.1.1.71)
- NAD + Nerolidol <=> NADH + H+ + 2-trans,6-trans-Farnesal (rxn35723, EC 1.1.1.71)
- NADP + Nerolidol => NADPH + 3 H+ + artemisinic aldehyde (rxn35916, EC 1.1.1.71)
- NAD + Nerolidol => NADH + 3 H+ + artemisinic aldehyde (rxn35917, EC 1.1.1.71)
- NADP + Nerolidol => NADPH + H+ + (11R)-dihydroartemisinic aldehyde (rxn35918, EC 1.1.1.71)
- NAD + Nerolidol => NADH + H+ + (11R)-dihydroartemisinic aldehyde (rxn35919, EC 1.1.1.71)
- O2 + Nerolidol + Reduced flavin <=> 2 H2O + H+ + Flavin + (3E)-4,8-dimethyl-1,3,7-nonatriene + 1-buten-3-one (rxn43890, EC 1.14.14.59)
- O2 + Nerolidol + reduced [NADPH--hemoprotein reductase] <=> 2 H2O + H+ + (3E)-4,8-dimethyl-1,3,7-nonatriene + 1-buten-3-one + oxidized [NADPH--hemoprotein reductase] (rxn53891)